Stxbp5 (MGI:MGI:1926058)
GO-CAM causal activity model. Organism: Mus musculus.

Annotated activities:
- Stxbp5 acts causally upstream of or within exocytosis [direct assay: PMID 12832401]
- Stxbp5 acts causally upstream of or within regulation of exocytosis [direct assay: PMID 21330375]
- Stxbp5 has protein binding; input Snap23 [physical interaction: PMID 12832401]
- Stxbp5 has syntaxin binding; input Stx4a [physical interaction: PMID 12832401]
- Stxbp5 has syntaxin-1 binding; input Stx1a [physical interaction: PMID 12832401]
Other statements:
- Stxbp5 (part of acetylcholine-gated channel complex) [direct assay: PMID 12832401]